Caption: (A) Reaction Pathway to Access Disubstituted Benzo[b]furans and (B) Synthesis of Disubstituted Indoles from N-Tosyldichloroaniline Derivatives
Paper: Site-Selective Cross-Coupling of Polyhalogenated Arenes and Heteroarenes with Identical Halogen Groups. Vignesh Palani, et al. Chem Rev. ;122(11):10126-10169. PMC9616176, S56
Pathway figure: Site-Selective Cross-Coupling of Polyhalogenated Arenes and Heteroarenes with Identical Halogen Groups
